Ortholog: collagen type I alpha
KEGG ortholog K06236
Symbol: COL1A

Pathways
  PI3K-Akt signaling pathway (map04151)
  Focal adhesion (map04510)
  ECM-receptor interaction (map04512)
  Integrin signaling (map04518)
  Platelet activation (map04611)
  Cytoskeleton in muscle cells (map04820)
  Relaxin signaling pathway (map04926)
  AGE-RAGE signaling pathway in diabetic complications (map04933)
  Protein digestion and absorption (map04974)
  Amoebiasis (map05146)
  Human papillomavirus infection (map05165)
  Proteoglycans in cancer (map05205)
  Diabetic cardiomyopathy (map05415)

Diseases
  Osteogenesis imperfecta (H00506)
  Infantile cortical hyperostosis (H00613)
  Osteoporosis (H01593)
  Ehlers-Danlos syndrome cardiac valvular type (H02241)
  Ehlers-Danlos syndrome arthrochalasia type (H02243)
  Combined osteogenesis imperfecta and Ehlers-Danlos syndrome (H02724)

Functional classification
  KEGG Orthology (KO) > Brite Hierarchies > Protein families: signaling and cellular processes > Glycosaminoglycan binding proteins
  Glycosaminoglycan binding proteins > Heparan sulfate / Heparin > Extracellular matrix molecules

Genes in model organisms
  Homo sapiens (human): COL1A1, COL1A2, COL2A1, COL3A1, COL5A1, COL5A2, COL11A1, COL11A2, COL24A1, COL5A3, COL27A1
  Mus musculus (house mouse): Col1a1, Col1a2
  Rattus norvegicus (rat): Col1a1, Col1a2
  Danio rerio (zebrafish): col1a1b, col1a2, col1a1a

Cross-references
  GO: 0030020

References
  Weil D et al. Structural and functional characterization of a splicing mutation in the pro-alpha 2(I) collagen gene of an Ehlers-Danlos type VII patient. J Biol Chem 265:16007-11 (1990) PMID:2394758
